UMP biosynthesis via de novo pathway in Xanthomonas campestris pv. campestris (strain 8004)

Class: Pyrimidine metabolism

Sub-pathway: (S)-dihydroorotate from bicarbonate
Step 2 of 3: Aspartate carbamoyltransferase catalytic subunit, gene pyrB (XC_1367), UniProt Q4UWY7, EC 2.1.3.2
  carbamoyl phosphate + L-aspartate = N-carbamoyl-L-aspartate + phosphate + H(+) [RHEA:20013]
  Function: Catalyzes the condensation of carbamoyl phosphate and aspartate to form carbamoyl aspartate and inorganic phosphate, the committed step in the de novo pyrimidine nucleotide biosynthesis pathway.
  Evidence for the pathway: by sequence model

Sub-pathway: orotate from (S)-dihydroorotate (quinone route)
Step 1 of 1: Dihydroorotate dehydrogenase (quinone), gene pyrD (XC_2448), UniProt Q4UTX5, EC 1.3.5.2
  (S)-dihydroorotate + a quinone = orotate + a quinol [RHEA:30187]
  Cofactors: FMN
  Location: Cell membrane; Peripheral membrane protein
  Function: Catalyzes the conversion of dihydroorotate to orotate with quinone as electron acceptor.
  Evidence for the pathway: by sequence model

Sub-pathway: UMP from orotate
Step 1 of 2: Orotate phosphoribosyltransferase, gene pyrE (XC_3931), UniProt Q4UPQ3, EC 2.4.2.10
  orotidine 5'-phosphate + diphosphate = orotate + 5-phospho-alpha-D-ribose 1-diphosphate [RHEA:10380]
  Cofactors: Mg(2+)
  Function: Catalyzes the transfer of a ribosyl phosphate group from 5-phosphoribose 1-diphosphate to orotate, leading to the formation of orotidine monophosphate (OMP).
  Evidence for the pathway: by sequence model
Step 2 of 2: Orotidine 5'-phosphate decarboxylase, gene pyrF (XC_4226), UniProt Q4UNV9, EC 4.1.1.23
  orotidine 5'-phosphate + H(+) = UMP + CO2 [RHEA:11596]
  Evidence for the pathway: by sequence model
